EC 1.1.1.1: alcohol dehydrogenase (BRENDA) (part 33 of 39)

pH optimum (continued):
- 7.5 (assay at, class IV enzyme, reduction reaction); Homo sapiens [Orywal 2011]
- 7.5 (enzyme covalently immobilized to magnetic Fe3O4 nanoparticles via glutaraldehyde); Saccharomyces cerevisiae [Li 2008]
- 7.5 (immobilized enzyme, at 25°C); Saccharomyces cerevisiae [Zhao 2009]
- 7.5 (kinetic analysis assay at); Homo sapiens [Stroemberg 2002]
- 7.5 (reduction of acetaldehyde); Megalodesulfovibrio gigas [Hensgens 1993]
- 7.5 (reduction of anisaldehyde); Saccharolobus solfataricus [Rella 1987]
- 7.5 (reduction of substrate); Vicia faba [Leblova 1989]
- 7.6 (assay at, class II enzyme, reduction reaction); Homo sapiens [Orywal 2011]
- 7.7-8.6 (reaction with ethanol + NAD+); Corynebacterium glutamicum R [Kotrbova-Kozak 2007]
- 7.8; Picrophilus torridus [Hess 2008]
- 7.8 (assay at); Saccharomyces cerevisiae, Thermoanaerobacter brockii [Miroliaei 2002]
- 8; Pseudomonas fluorescens, Kluyveromyces marxianus, Geobacillus thermodenitrificans [Hildebrandt 2002, Liang 2014, Liu 2009]
- 8 (aldehyde reduction); Oenococcus oeni [Elleuche 2013]
- 8 (and a second optimum at pH 9.5); Drosophila melanogaster, Drosophila virilis [Juan 1981]
- 8 (assay at); Equus caballus, Rhodococcus ruber [LeBrun 2004, Enugala 2020]
- 8 (assay at, class III enzyme, reduction reaction); Homo sapiens [Orywal 2011]
- 8 (mutant enzyme ADH1-1S1108); Zea mays [Osterman 1993]
- 8 (oxidation of crotyl aclohol); Yokenella sp. [Ying 2014]
- 8 (oxidation of ethanol); Geobacillus stearothermophilus [Guagliardi 1996]
- 8 (reduction of 2-pentanone); Aeropyrum pernix [Hirakawa 2004]
- 8-8.4 (reduction of aldehyde); Sporotrichum pulverulentum [Rudge 1986]
- 8-8.5; Meyerozyma guilliermondii [Indrati 1992]
- 8-9; Saccharomyces cerevisiae [Kamenskikh 2018]
- 8.1 (reduction of propan-2-ol or ethanol); Aspergillus nidulans [Creaser 1985]
- 8.2; Euglena longa [Morosoli 1974]
- 8.2 (and a second optimum at pH 10.6, oxidation of ethanol, pyrazole-sensitive enzyme); Saimiri sciureus [Dafeldecker 1981a]
- 8.2 (oxidation of alcohols); Sulfolobus acidocaldarius [Pennacchio 2010a]
- 8.2 (oxidation reaction); Sulfolobus acidocaldarius [Pennacchio 2010a]
- 8.3 (alcohol dehydrogenase IV); Saccharomyces cerevisiae [Drewke 1988]
- 8.5; Crocus sativus [Hadizadeh 2004]
- 8.5 (assay at, forward reaction, ADH I and ADH II); Acetobacter pasteurianus [Chinnawirotpisan 2003]
- 8.5 (assay at, total ADH activity); Homo sapiens [Orywal 2011]
- 8.5 (isoenzyme beta2,beta2); Homo sapiens [Burnell 1989]
- 8.5 (isozyme ADH1B2, assay at); Homo sapiens [Martras 2004b]
- 8.5 (mutant enzyme N249Y); Saccharolobus solfataricus [Giordano 1999]
- 8.5 (oxidation of benzyl alcohol); Saccharolobus solfataricus [Rella 1987]
- 8.5 (oxidation of substrate); Vicia faba [Leblova 1989]
- 8.5 (oxidation reaction); [Candida] maris [Kawano 2011]
- 8.5 (wild-type enzyme ADH1-1S); Zea mays [Osterman 1993]
- 8.5-8.8 (ethanol oxidation, isoenzyme beta2,beta2, beta2,beta1, alpha,beta2 and beta2gamma1); Homo sapiens [Yin 1984]
- 8.5-9.1; Saccharolobus solfataricus [Raia 1996]
- 8.6-8.8 (reduction of acetaldehyde, isoenzyme I); Hordeum vulgare [Mayne 1985]
- 8.7; Zea mays [Leblova 1972]
- 8.8 (activity for both free and immobilized HLAD increases with pH up to 8.8); Equus caballus [Cea 2009]
- 8.8 (assay at); Pseudomonas aeruginosa, Pyrococcus furiosus [Levin 2004, Solanki 2017]
- 8.8 (assay at, oxidation of 2,3-butanediol); Pyrococcus furiosus [Campbell 2010]
- 8.8 (oxidation of secondary alcohols); Pyrococcus furiosus [Machielsen 2006]
- 8.9 (oxidation of ethanol); Petroselinum crispum [Liang 1990]
- 9; Saccharolobus solfataricus, Natronomonas pharaonis, Equus caballus [Ammendola 1995, Cao 2008, Huang 2018]
- 9 (alcohol oxidation); Ogataea angusta [Suwannarangsee 2012]
- 9 (assay at); Saccharolobus solfataricus [Friest 2010]
- 9 (ethanol oxidation); Oenococcus oeni [Elleuche 2013]
- 9 (oxidation); Rhodococcus ruber [Kosjek 2004]
- 9 (oxidation of ethanol); Zea mays [Osterman 1993]
- 9 (oxidation reaction of alcohols); Thermococcus kodakarensis [Wu 2013]
- 9 (recombinant enzyme); Geobacillus stearothermophilus [Shim 2003]
- 9 (the optimal pH for oxidation is at a pH of 9.0); Thermus sp. [Hoellrigl 2008]
- 9 (wild type enzyme); Saccharolobus solfataricus [Giordano 1999]
- 9-10; Mesocricetus auratus [Keung 1988]
- 9-10 (oxidation of acetaldehyde); Glycine max [Tihanyi 1989]
- 9-10 (substrate: (S)-(-)-1-phenylethanol and 3 mM NAD+ or methyl benzoylformate + NADH); Thermus thermophilus [Pennacchio 2008]
- 9.1 (reduction of NAD+); Chlamydomonas moewusii [Grondal 1983]
- 9.3 (assay at); Pyrococcus furiosus [Abdallah 2018]
- 9.5 (and a second optimum at pH 8.0); Drosophila melanogaster, Drosophila virilis [Juan 1981]
- 9.5 (assay at); Entamoeba histolytica [Avila 2002]
- 9.5 (enzyme form ADH-I, oxidation of ethanol); Zymomonas mobilis [Wills 1981, Kinoshita 1985]
- 9.5 (for the oxidation reaction, ADH activity shows a slight dependence on pH, displaying a broad peak with a maximum around 9.5); Saccharolobus solfataricus [Pennacchio 2009]
- 9.5 (isoenzyme 1); Rattus norvegicus [Mezey 1983]
- 9.5 (oxidation of ethanol); Oryza sativa, Rattus norvegicus, Megalodesulfovibrio gigas [Tong 1988, Mezey 1983, Hensgens 1993]
- 9.5 (oxidative reaction); Leifsonia sp. [Inoue 2005]
- 9.5 (pH optimum for oxidation reaction in glycine NaOH buffer using ethanol as the substrate); Bacillus subtilis [Ashraf 2017b]
- 9.9 (and second optimum at pH 7.5); Drosophila simulans [Juan 1981]

pH range:
- 10-11 (pH 10.0: about 50% of maximal activity, pH 11.0: about 75% of maximal activity, pyrazole-insensitive enzyme); Macaca mulatta [Dafeldecker 1981b]
- 2-8; Thermoplasma acidophilum [Marino-Marmolejo 2009]
- 4-7.5 (pH 4.0: about 80% of maximal activity, pH 7.5: about 60% of maximal activity); Candida parapsilosis [Nie 2007]
- 4-8 (pH 4.0: about 35% of maximal activity, pH 8.0: about 70% of maximal activity); Methylorubrum extorquens [Koutsompogeras 2006]
- 4-8.5 (oxidation reaction activity range, profile overview); [Candida] maris [Kawano 2011]
- 4.5-9 (high catalytic activity within the range of pH 4.5-6.5, relative activity of Ymr152wp dropped quickly under alkaline conditions of pH 7.0-9.0, 40% of maximal activity at pH 4.5, 15% at pH 9.0); Saccharomyces cerevisiae [Ouyang 2021]
- 4.9-5.8 (pH 4.9: about 25% of maximal activity, pH 5.8: about 40% of maximal activity, reduction reaction); Sulfolobus acidocaldarius [Pennacchio 2010a]
- 5-8 (pH 5.0: about 50% of maximal activity, pH 8.0: about 40% of maximal activity, reduction of phenylacetaldehyde); Brevibacterium sp. [Hirano 2005]
- 5-9; Saccharomyces cerevisiae [Zhao 2009]
- 5.2-6.8 (pH 5.2: about 35% of maximal activity, pH 6.8: about 55% of maximal activity, oxidation of ethanol); Sporotrichum pulverulentum [Rudge 1986]
- 5.5 (complete inactivation); Citrobacter sp. [Tsuji 2016a]
- 5.5-7.5 (pH 5.5: about 35% of maximal activity, pH 7.5: about 55% of maximal activity, reduction of benzaldehyde); Sulfurisphaera tokodaii [Yanai 2009]
- 5.5-9; Saccharomyces cerevisiae [Kamenskikh 2018]
- 5.5-9 (reduction reaction activity range, profile overview); [Candida] maris [Kawano 2011]
- 6 (50% of maximum activity for reduction of aldehydes); Thermococcus kodakarensis [Wu 2013]
- 6-10; Pseudomonas fluorescens, Equus caballus [Hildebrandt 2002, LeBrun 2004]
- 6-9; Saccharomyces cerevisiae, Geobacillus thermodenitrificans [Vanni 2002, Liu 2009]
- 6.7-8.5 (pH 6.7: about 40% of maximal activity, pH 8.5: about 85% of maximal activity, oxidation reaction); Sulfolobus acidocaldarius [Pennacchio 2010a]
- 7-11 (under the analyzed conditions, the activity of HLADH steadily increases with increasing pH up to pH 9.0 and then decreases at more alkaline conditions, but highest oxidative lactimization activity at pH 11.00 in the coupled assay with NADH oxidase); Equus caballus [Huang 2018]
- 7-8 (pH 7: 41% of maximal activity, pH 8: 59% of maximal activity); Picrophilus torridus [Hess 2008]
- 7-9.6 (pH 7.0: about 70% of maximal activity, pH 9.6: about 50% of maximal activity, reduction of 2-pentanone); Aeropyrum pernix [Hirakawa 2004]
- 7.2-9.2 (pH 7.2: about 50% of maximal activity, pH 9.2: about 60% of maximal activity); Sporotrichum pulverulentum [Rudge 1986]
- 7.5-10.8 (pH 7.5: about 35% of maximal activity, pH 10.8: about 50% of maximal activity, oxidation of 1-hexanol); Sulfurisphaera tokodaii [Yanai 2009]
- 8-10.5 (pH 8.0: about 40% of maximal activity, pH 10.5: about 85% of maximal activity); Homo sapiens [Yin 1990]
- 8-12 (about 30% of maximal activity at pH 8.0 and at pH 12.0); Homo sapiens [Ditlow 1984]
- 8-12 (pH 8.0: about 50% of maximal activity, pH 12.0: about 50% of maximal activity, oxidation of 2-phenylethanol); Brevibacterium sp. [Hirano 2005]
- 8-12 (pH 8.0: about 70% of maximal activity, pH 12: about 60% of maximal activity); Natronomonas pharaonis [Cao 2008]
- 8.2-9.5 (pH 8.2: about 10% of maximal activity, pH 9.5: about 40% of maximal activity); Saccharomyces cerevisiae [Drewke 1988]
- 8.5 (more than 50% of maximum activity); Arabidopsis thaliana [Cheng 2013]
- 8.8-9.6; Saccharolobus solfataricus [Raia 2001]
- 9-12 (pH 9.0: about 25% of maximal activity, pH 12.0: about 80% of maximal activity, pyrazole-sensitive enzyme); Macaca mulatta [Dafeldecker 1981b]
- 9.5-11.5 (pH 9.5: about 40% of maximal activity, pH 11.5: about 85% of maximal activity, ethanol oxidation enzyme form ADH-3); Coturnix coturnix [Nussrallah 1989]
- 9.6-11.5 (pH 9.5: about 40% of maximal activity, pH 11.5: about 30% of maximal activity, oxidation of 2-pentanol); Aeropyrum pernix [Hirakawa 2004]

Temperature optimum:
- 100 °C; Pyrococcus furiosus [Machielsen 2006]
- 20 °C (assay at); Saccharomyces cerevisiae [Kamenskikh 2018]
- 22 °C (assay at room temperature); Entamoeba histolytica, Ogataea angusta [Avila 2002, Suwannarangsee 2012]
- 25 °C; Pseudomonas fluorescens, Rhodococcus erythropolis [Hildebrandt 2002, Kragl 1996]
- 25 °C (assay at); Homo sapiens, Mus musculus, Saccharomyces cerevisiae, Equus caballus [Martras 2004a, Stroemberg 2002, Martras 2004b, Miroliaei 2002, Chou 2002, Orywal 2011, Aquino Neto 2011, Huang 2018]
- 25 °C (assay at, forward and reverse reaction); Acetobacter pasteurianus [Chinnawirotpisan 2003]
- 25 °C (free enzyme, at 25°C); Saccharomyces cerevisiae [Zhao 2009]
- 25-30 °C; Saccharomyces cerevisiae [Ouyang 2021]
- 25-30 °C (assay at); Saccharomyces cerevisiae [Leskovac 2002]
- 30 °C; Sporotrichum pulverulentum, Saccharomyces cerevisiae [Rudge 1986, Kazuoka 2007]
- 30 °C (approximately 30°C); Saccharomyces cerevisiae [Barzegar 2009]
- 30 °C (assay at); [Candida] maris, Citrobacter sp. S-77, Rhodococcus ruber, Gluconacetobacter diazotrophicus, Komagataeibacter medellinensis, Aminobacter aminovorans, Acetobacter senegalensis, Komagataeibacter xylinus [Kawano 2011, Tsuji 2016b, Enugala 2020, Shah 2018]
- 30 °C (reduction of N-benzyl-3-pyrrolidinone); Magnusiomyces capitatus [Yamada-Onodera 2007]
- 30 °C (reduction of formaldehyde); Saccharomyces cerevisiae [Wang 2017]
- 30 °C (soluble enzyme); Saccharomyces cerevisiae [Li 2008]
- 30-37 °C (assay at); Homo sapiens, Equus caballus [Plapp 2003]
- 30-50 °C; Rhodococcus ruber [Kosjek 2004]
- 33 °C; Acinetobacter calcoaceticus, Neurospora crassa [Sit 1990, Blacklock 1993]
- 35 °C; Candida parapsilosis [Nie 2007]
- 35 °C (Zn-ADH and Co-ADH); Saccharomyces cerevisiae [Vanni 2002]
- 35 °C (immobilized enzyme); Saccharomyces cerevisiae [Zhao 2009]
- 35 °C (recombinant enzyme expressed in Hansenula polymorpha); Rhodococcus ruber [Giersberg 2012]
- 35 °C (recombinant enzyme expressed in Saccharomyces cerevisiae); Rhodococcus ruber [Giersberg 2012]
- 35 °C (reduction of glycolaldehyde, furfural, butyraldehyde, and propionaldehyde); Saccharomyces cerevisiae [Wang 2017]
- 35 °C (reductive reaction, recombinant enzymes expressed from Saccharomyces cerevisiae and Hansenula polymorpha); Rhodococcus ruber [Giersberg 2012]
- 37 °C (assay at); Equus caballus, Pyrococcus furiosus [Fontaine 2002, Zhu 2009, Zhu 2006]
- 39 °C (recombinant enzyme expressed in Arxula adeninivorans); Rhodococcus ruber [Giersberg 2012]
- 39 °C (reductive reaction, recombinant enzyme expressed from Arxula adeninivorans); Rhodococcus ruber [Giersberg 2012]
- 40 °C; Megalodesulfovibrio gigas, Citrobacter sp. [Hensgens 1993, Tsuji 2016a]
- 40 °C (Cu-ADH); Saccharomyces cerevisiae [Vanni 2002]
- 40 °C (assay at); Pseudomonas aeruginosa [Levin 2004]
- 40 °C (enzyme covalently immobilized to magnetic Fe3O4 nanoparticles via glutaraldehyde); Saccharomyces cerevisiae [Li 2008]
- 45 °C; Kluyveromyces marxianus, Acetobacter aceti [Liang 2014, Shah 2018]
- 45 °C (assay at); Pyrococcus furiosus [Abdallah 2018, Campbell 2010, Solanki 2017]
- 45-50 °C; Saccharomyces cerevisiae [Pessione 1990]
- 50 °C; Leifsonia sp., Kluyveromyces marxianus [Inoue 2005, Liang 2014]
- 50 °C (assay at); Sulfurisphaera tokodaii [Yanai 2009]
- 50 °C (reaction with ethanol + NAD+); Corynebacterium glutamicum R [Kotrbova-Kozak 2007]
- 50-55 °C; Meyerozyma guilliermondii [Indrati 1992]
- 50-60 °C; Oenococcus oeni [Elleuche 2013]
- 55 °C; Devosia riboflavina, Kluyveromyces marxianus [Kizaki 2008, Liang 2014]
- 55 °C (oxidation of crotyl aclohol); Yokenella sp. [Ying 2014]
- 60 °C; Geobacillus thermodenitrificans [Liu 2009]
- 60 °C (enzyme expressed in Pyrococcus furiosus); Thermoanaerobacter ethanolicus [Keller 2017]
- 60 °C (temperature optimum for oxidation reaction in glycine NaOH buffer using ethanol as the substrate); Bacillus subtilis [Ashraf 2017b]

References:
[Pessione 1990] Pessione, E.; Pergola, L.; Cavaletto, M.; Giunta, C.; Trotta, A.; Vanni, A. Extraction, purification and characterization of ADH1 from the budding yeast Kluyveromyces marxianus (1990), Ital. J. Biochem., 39, 71-82.
[Leblova 1989] Leblova, S.; El Ahmad, M. Characterization of alcohol dehydrogenase isolated from germinating bean (Vicia faba) seeds (1989), Collect. Czech. Chem. Commun., 54, 2519-2527.
[Tong 1988] Tong, W.F.; Lin, S.W. Purification and biochemical properties of rice alcohol dehydrogenase (1988), Bot. Bull. Acad. Sin., 29, 245-253.
[Ditlow 1984] Ditlow, C.C.; Holmquist, B.; Morelock, M.M.; Vallee, B.L. Physical and enzymatic properties of a class II alcohol dehydrogenase isozyme of human liver: pi-ADH (1984), Biochemistry, 23, 6363-6368.
[Yin 1984] Yin, S.J.; Bosron, W.F.; Magnes, L.J.; Li, T.K. Human liver alcohol dehydrogenase: purification and kinetic characterization of the beta 2 beta 2, beta 2 beta 1, alpha beta 2, and beta 2 gamma 1 Oriental isoenzymes (1984), Biochemistry, 23, 5847-5853.
[Burnell 1989] Burnell, J.C.; Li, T.K.; Bosron, W.F. Purification and steady-state kinetic characterization of human liver beta 3 beta 3 alcohol dehydrogenase (1989), Biochemistry, 28, 6810-6815.
[Dafeldecker 1981a] Dafeldecker, W.P.; Pares, X.; Vallee, B.L.; Bosron, W.F.; Li, T.K. Simian liver alcohol dehydrogenase: isolation and characterization of isoenzymes from Saimiri sciureus (1981), Biochemistry, 20, 856-861.
[Dafeldecker 1981b] Dafeldecker, W.P.; Meadow, P.E.; Pares, X.; Vallee, B.L. Simian liver alcohol dehydrogenase: isolation and characterization of isoenzymes from Macaca mulatta (1981), Biochemistry, 20, 6729-6734.
[Keung 1988] Keung, W.M. A genuine organ specific alcohol dehydrogenase from hamster testes: isolation, characterization and developmental changes (1988), Biochem. Biophys. Res. Commun., 156, 38-45.
[Mezey 1983] Mezey, E.; Potter, J.J. Separation and partial characterization of multiple forms of rat liver alcohol dehydrogenase (1983), Arch. Biochem. Biophys., 225, 787-794.
[Nussrallah 1989] Nussrallah, B.A.; Dam, R.; Wagner, F.W. Characterization of Coturnix quail liver alcohol dehydrogenase enzymes (1989), Biochemistry, 28, 6245-6251.
[Juan 1981] Juan, E.; Gonzalez-Duarte, R. Determination of some biochemical and structural features of alcohol dehydrogenases from Drosophila simulans and Drosophila virilis. Comparison of their properties with the Drosophila melanogaster Adhs enzyme (1981), Biochem. J., 195, 61-69.
[Rella 1987] Rella, R.; Raia, C.A.; Pensa, M.; Pisani, F.M.; Gambacorta, A.; de Rosa, M.; Rossi, M. A novel archaebacterial NAD+-dependent alcohol dehydrogenase. Purification and properties (1987), Eur. J. Biochem., 167, 475-479.
[Wills 1981] Wills, C.; Kratofil, P.; Londo, D.; Martin, T. Characterization of the two alcohol dehydrogenases of Zymomonas mobilis (1981), Arch. Biochem. Biophys., 210, 775-785.
[Kinoshita 1985] Kinoshita, S.; Kakizono, T.; Kadota, K.; Das, K.; Taguchi, H. Purification of two alcohol dehydrogenases from Zymomonas mobilis and their properties (1985), Appl. Microbiol. Biotechnol., 22, 249-254.
[Grondal 1983] Grondal, E.J.M.; Betz, A.; Kreuzberg, K. Partial purification and properties of alcohol dehydrogenase from unicellular green alga Chlamydomonas moewusii (1983), Phytochemistry, 22, 1695-1699.
[Tihanyi 1989] Tihanyi, K.; Talbot, B.; Brzezinski, R.; Thirion, J.P. Purification and characterization of alcohol dehydrogenase from soybean (1989), Phytochemistry, 28, 1335-1338.
[Liang 1990] Liang, Z.Q.; Hayase, F.; Nishimura, T.; Kato, H. Purification and characterization of NAD-dependent alcohol dehydrogenase and NADH-dependent 2-oxoaldehyde reductase from parsley (1990), Agric. Biol. Chem., 54, 1717-1719.
[Leblova 1972] Leblova, S.; Ehlichova, D. Purification and some properties of alcohol dehydrogenase from maize (1972), Phytochemistry, 11, 1345-1346.
[Mayne 1985] Mayne, M.G.; Lea, P.J. Properties of three sets of isoenzymes of alcohol dehydrogenase isolated from barley (Hordeum vulgare) (1985), Phytochemistry, 24, 1433-1438.
[Creaser 1985] Creaser, E.H.; Porter, R.L.; Britt, K.A.; Pateman, J.A.; Doy, C.H. Purification and preliminary characterization of alcohol dehydrogenase from Aspergillus nidulans (1985), Biochem. J., 225, 449-454.
[Morosoli 1974] Morosoli, R.; Begin-Heick, N. The partial purification and characterization of cytosol alcohol dehydrogenase from Astasia (1974), Biochem. J., 141, 469-475.
[Rudge 1986] Rudge, J.; Bickerstaff, G.F. Purification and properties of an alcohol dehydrogenase from Sporotrichum pulverulentum (1986), Enzyme Microb. Technol., 8, 120-124.
[Indrati 1992] Indrati, R.; Ohita, Y. Purification and properties of alcohol dehydrogenase from a mutant strain of Candida guilliermondii (1992), Can. J. Microbiol., 38, 953-957.
[Drewke 1988] Drewke, C.; Ciriacy, M. Overexpression, purification and properties of alcohol dehydrogenase IV from Saccharomyces cerevisiae (1988), Biochim. Biophys. Acta, 950, 54-60.
[Yin 1990] Yin, S.J.; Wang, M.F.; Liao, C.S.; Chen, C.M.; Wu, C.W. Identification of a human stomach alcohol dehydrogenase with distinctive kinetic properties (1990), Biochem. Int., 22, 829-835.
[Osterman 1993] Osterman, J.C.; Chiang, Y.; Markwell, J. Characterization of mutation-induced changes in the maize (Zea mays L.) ADH1-1S1108 alcohol dehydrogenase (1993), Biochem. Genet., 31, 497-506.
[Hensgens 1993] Hensgens, C.M.H.; Vonck, J.; van Beeumen, J.; Bruggen, E.F.J.; Hansen, T.A. Purification and characterization of an oxygen-labile, NAD-dependent alcohol dehydrogenase from Desulfovibrio gigas (1993), J. Bacteriol., 175, 2859-2863.
[Hadizadeh 2004] Hadizadeh, M.; Keyhani, E. Detection and kinetic properties of alcohol dehydrogenase in dormant corm of Crocus sativus L (2004), Acta Hortic., 650, 127-139.
[Hildebrandt 2002] Hildebrandt, P.; Musidlowska, A.; Bornscheuer, U.T.; Altenbuchner, J. Cloning, functional expression and biochemical characterization of a stereoselective alcohol dehydrogenase from Pseudomonas fluorescens DSM50106 (2002), Appl. Microbiol. Biotechnol., 59, 483-487.
[Martras 2004a] Martras, S.; Alvarez, R.; Gallego, O.; Dominguez, M.; de Lera, A.R.; Farres, J.; Pares, X. Kinetics of human alcohol dehydrogenase with ring-oxidized retinoids: effect of Tween 80 (2004), Arch. Biochem. Biophys., 430, 210-217.
[LeBrun 2004] LeBrun, L.A.; Park, D.H.; Ramaswamy, S.; Plapp, B.V. Participation of histidine-51 in catalysis by horse liver alcohol dehydrogenase (2004), Biochemistry, 43, 3014-3026.
[Chinnawirotpisan 2003] Chinnawirotpisan, P.; Matsushita, K.; Toyama, H.; Adachi, O.; Limtong, S.; Theeragool, G. Purification and characterization of two NAD-dependent alcohol dehydrogenases (ADHs) induced in the quinoprotein ADH-deficient mutant of Acetobacter pasteurianus SKU1108 (2003), Biosci. Biotechnol. Biochem., 67, 958-965.
[Kosjek 2004] Kosjek, B.; Stampfer, W.; Pogorevc, M.; Goessler, W.; Faber, K.; Kroutil, W. Purification and characterization of a chemotolerant alcohol dehydrogenase applicable to coupled redox reactions (2004), Biotechnol. Bioeng., 86, 55-62.
[Stroemberg 2002] Stroemberg, P.; Svensson, S.; Hedberg, J.J.; Nordling, E.; Hoog, J.O. Identification and characterisation of two allelic forms of human alcohol dehydrogenase 2 (2002), Cell. Mol. Life Sci., 59, 552-559.
[Plapp 2003] Plapp, B.V.; Berst, K.B. Specificity of human alcohol dehydrogenase 1C*2 (gamma2gamma2) for steroids and simulation of the uncompetitive inhibition of ethanol metabolism (2003), Chem. Biol. Interact., 143-144, 183-193.
[Fontaine 2002] Fontaine, F.R.; Dunlop, R.A.; Petersen, D.R.; Burcham, P.C. Oxidative bioactivation of crotyl alcohol to the toxic endogenous aldehyde crotonaldehyde: association of protein carbonylation with toxicity in mouse hepatocytes (2002), Chem. Res. Toxicol., 15, 1051-1058.
[Martras 2004b] Martras, S.; Alvarez, R.; Martinez, S.E.; Torres, D.; Gallego, O.; Duester, G.; Farres, J.; de Lera, A.R.; Pares, X. The specificity of alcohol dehydrogenase with cis-retinoids. Activity with 11-cis-retinol and localization in retina (2004), Eur. J. Biochem., 271, 1660-1670.
[Leskovac 2002] Leskovac, V.; Trivic, S.; Pericin, D. The three zinc-containing alcohol dehydrogenases from bakers' yeast, Saccharomyces cerevisiae (2002), FEMS Yeast Res., 2, 481-494.
[Miroliaei 2002] Miroliaei, M.; Nemat-Gorgani, M. Effect of organic solvents on stability and activity of two related alcohol dehydrogenases: a comparative study (2002), Int. J. Biochem. Cell Biol., 34, 169-175.
[Vanni 2002] Vanni, A.; Anfossi, L.; Pessione, E.; Giovannoli, C. Catalytic and spectroscopic characterisation of a copper-substituted alcohol dehydrogenase from yeast (2002), Int. J. Biol. Macromol., 30, 41-45.
[Chou 2002] Chou, C.F.; Lai, C.L.; Chang, Y.C.; Duester, G.; Yin, S.J. Kinetic mechanism of human class IV alcohol dehydrogenase functioning as retinol dehydrogenase (2002), J. Biol. Chem., 277, 25209-25216.
[Shim 2003] Shim, E.J.; Jeon, S.H.; Kong, K.H. Overexpression, purification, and biochemical characterization of the thermostable NAD-dependent alcohol dehydrogenase from Bacillus stearothermophilus (2003), J. Microbiol. Biotechnol., 13, 738-744.
[Avila 2002] Avila, E.E.; Martinez-Alcaraz, E.R.; Barbosa-Sabanero, G.; Rivera-Baron, E.I.; Arias-Negrete, S.; Zazueta-Sandoval, R. Subcellular localization of the NAD+-dependent alcohol dehydrogenase in Entamoeba histolytica trophozoites (2002), J. Parasitol., 88, 217-222.
[Levin 2004] Levin, I.; Meiri, G.; Peretz, M.; Burstein, Y.; Frolow, F. The ternary complex of Pseudomonas aeruginosa alcohol dehydrogenase with NADH and ethylene glycol (2004), Protein Sci., 13, 1547-1556.
[Kragl 1996] Kragl, U.; Kruse, W.; Hummel, W.; Wandrey, C. Enzyme engineering aspects of biocatalysis: Cofactor regeneration as example (1996), Biotechnol. Bioeng., 52, 309-319.
[Sit 1990] Sit, S.Y.; Parker, R.A.; Motoc, I.; Han, W.; Balasubramanian, N. Synthesis, biological profile, and quantitative structure-activity relationship of a series of novel 3-hydroxy-3-methylglutaryl coenzyme A reductase inhibitors (1990), J. Med. Chem., 33, 2982-2999.
[Blacklock 1993] Blacklock, T.J.; Sohar, P.; Butcher, J.W.; Lamanec, T.; Grabowski, E.J.J. An enantioselective synthesis of the topically-active carbonic anhydrase inhibitor MK-0507:5,6-dihydro-(s)-4-(ethylamino)-(s)-6-mehtyl-4H-thieno[2,3-beta]thiopyran-2-sulfonamide 7,7-dioxide hydrochloride (1993), J. Org. Chem., 58, 1672-1679.
[Inoue 2005] Inoue, K.; Makino, Y.; Itoh, N. Purification and characterization of a novel alcohol dehydrogenase from Leifsonia sp. strain S749: a promising biocatalyst for an asymmetric hydrogen transfer bioreduction (2005), Appl. Environ. Microbiol., 71, 3633-3641.
[Machielsen 2006] Machielsen, R.; Uria, A.R.; Kengen, S.W.; van der Oost, J. Production and characterization of a thermostable alcohol dehydrogenase that belongs to the aldo-keto reductase uperfamily (2006), Appl. Environ. Microbiol., 72, 233-238.
[Kazuoka 2007] Kazuoka, T.; Oikawa, T.; Muraoka, I.; Kuroda, S.; Soda, K. A cold-active and thermostable alcohol dehydrogenase of a psychrotorelant from Antarctic seawater, Flavobacterium frigidimaris KUC-1 (2007), Extremophiles, 11, 257-267.
[Koutsompogeras 2006] Koutsompogeras, P.; Kyriacou, A.; Zabetakis, I. Characterizing NAD-dependent alcohol dehydrogenase enzymes of Methylobacterium extorquens and strawberry (Fragaria x ananassa cv. Elsanta) (2006), J. Agric. Food Chem., 54, 235-242.
[Hirano 2005] Hirano, J.; Miyamoto, K.; Ohta, H. Purification and characterization of the alcohol dehydrogenase with a broad substrate specificity originated from 2-phenylethanol-assimilating Brevibacterium sp. KU 1309 (2005), J. Biosci. Bioeng., 100, 318-322.
[Raia 1996] Raia, C.A.; Caruso, C.; Marino, M.; Vespa, N.; Rossi, M. Activation of Sulfolobus solfataricus alcohol dehydrogenase by modification of cysteine residue 38 with iodoacetic acid (1996), Biochemistry, 35, 638-647.
[Giordano 1999] Giordano, A.; Cannio, R.; La Cara, F.; Bartolucci, S.; Rossi, M.; Raia, C.A. Asn249Tyr substitution at the coenzyme binding domain activates Sulfolobus solfataricus alcohol dehydrogenase and increases its thermal stability. (1999), Biochemistry, 38, 3043-3054.
[Raia 2001] Raia, C.A.; Giordano, A.; Rossi, M. Alcohol dehydrogenase from Sulfolobus solfataricus (2001), Methods Enzymol., 331, 176-195.
[Ammendola 1995] Ammendola, S.; Raucci, G.; Incani, O.; Mele, A.; Tramontano, A.; Wallace, A. Replacing the glutamate ligand in the structural zinc site of Sulfolobus solfataricus alcohol dehydrogenase with a cysteine decreases thermostability. (1995), Protein Eng., 8, 31-37.
[Nie 2007] Nie, Y.; Xu, Y.; Mu, X.Q.; Wang, H.Y.; Yang, M.; Xiao, R. Purification, characterization, gene cloning, and expression of a novel alcohol dehydrogenase with anti-prelog stereospecificity from Candida parapsilosis (2007), Appl. Environ. Microbiol., 73, 3759-3764.
[Pennacchio 2008] Pennacchio, A.; Pucci, B.; Secundo, F.; La Cara, F.; Rossi, M.; Raia, C.A. Purification and characterization of a novel recombinant highly enantioselective short-chain NAD(H)-dependent alcohol dehydrogenase from Thermus thermophilus (2008), Appl. Environ. Microbiol., 74, 3949-3958.
[Kotrbova-Kozak 2007] Kotrbova-Kozak, A.; Kotrba, P.; Inui, M.; Sajdok, J.; Yukawa, H. Transcriptionally regulated adhA gene encodes alcohol dehydrogenase required for ethanol and n-propanol utilization in Corynebacterium glutamicum R (2007), Appl. Microbiol. Biotechnol., 76, 1347-1356.
[Hess 2008] Hess, M.; Antranikian, G. Archaeal alcohol dehydrogenase active at increased temperatures and in the presence of organic solvents (2008), Appl. Microbiol. Biotechnol., 77, 1003-1013.
[Cao 2008] Cao, Y.; Liao, L.; Xu, X.W.; Oren, A.; Wang, C.; Zhu, X.F.; Wu, M. Characterization of alcohol dehydrogenase from the haloalkaliphilic archaeon Natronomonas pharaonis (2008), Extremophiles, 12, 471-476.
[Li 2008] Li, G.Y.; Huang, K.L.; Jiang, Y.R.; Yang, D.L.; Ding, P. Preparation and characterization of Saccharomyces cerevisiae alcohol dehydrogenase immobilized on magnetic nanoparticles (2008), Int. J. Biol. Macromol., 42, 405-412.
[Yamada-Onodera 2007] Yamada-Onodera, K.; Fukui, M.; Tani, Y. Purification and characterization of alcohol dehydrogenase reducing N-benzyl-3-pyrrolidinone from Geotrichum capitatum (2007), J. Biosci. Bioeng., 103, 174-178.
[Kizaki 2008] Kizaki, N.; Yasohara, Y.; Nagashima, N.; Hasegawa, J. Characterization of novel alcohol dehydrogenase of Devosia riboflavina involved in stereoselective reduction of 3-pyrrolidinone derivatives (2008), J. Mol. Catal. B, 51, 73-80.
[Zhao 2009] Zhao, Q.; Hou, Y.; Gong, G.H.; Yu, M.A.; Jiang, L.; Liao, F. Characterization of alcohol dehydrogenase from permeabilized brewers yeast cells immobilized on the derived attapulgite nanofibers (2009), Appl. Biochem. Biotechnol., 160, 2287-2299.
[Hoellrigl 2008] Hoellrigl, V.; Hollmann, F.; Kleeb, A.C.; Buehler, K.; Schmid, A. TADH, the thermostable alcohol dehydrogenase from Thermus sp. ATN1: a versatile new biocatalyst for organic synthesis (2008), Appl. Microbiol. Biotechnol., 81, 263-273.
[Cea 2009] Cea, G.; Wilson, L.; Bolivar, J.; Markovits, A.; Illanes, A. Effect of chain length on the activity of free and immobilized alcohol dehydrogenase towards aliphatic alcohols (2009), Enzyme Microb. Technol., 44, 135-138.
[Barzegar 2009] Barzegar, A.; Moosavi-Movahedi, A.; Pedersen, J.; Miroliaei, M. Comparative thermostability of mesophilic and thermophilic alcohol dehydrogenases: Stability-determining roles of proline residues and loop conformations (2009), Enzyme Microb. Technol., 45, 73-79.
[Pennacchio 2009] Pennacchio, A.; Esposito, L.; Zagari, A.; Rossi, M.; Raia, C.A. Role of Tryptophan 95 in substrate specificity and structural stability of Sulfolobus solfataricus alcohol dehydrogenase (2009), Extremophiles, 13, 751-761.
[Marino-Marmolejo 2009] Marino-Marmolejo, E.N.; De Leon-Rodriguez, A.; de la Rosa, A.P.; Santos, L. Heterologous expression and characterization of an alcohol dehydrogenase from the archeon Thermoplasma acidophilum (2009), Mol. Biotechnol., 42, 61-67.
[Yanai 2009] Yanai, H.; Doi, K.; Ohshima, T. Sulfolobus tokodaii ST0053 produces a novel thermostable, NAD-dependent medium-chain alcohol dehydrogenase (2009), Appl. Environ. Microbiol., 75, 1758-1763.
[Pennacchio 2010a] Pennacchio, A.; Giordano, A.; Pucci, B.; Rossi, M.; Raia, C.A. Biochemical characterization of a recombinant short-chain NAD(H)-dependent dehydrogenase/reductase from Sulfolobus acidocaldarius (2010), Extremophiles, 14, 193-204.
[Suwannarangsee 2012] Suwannarangsee, S.; Kim, S.; Kim, O.C.; Oh, D.B.; Seo, J.W.; Kim, C.H.; Rhee, S.K.; Kang, H.A.; Chulalaksananukul, W.; Kwon, O. Characterization of alcohol dehydrogenase 3 of the thermotolerant methylotrophic yeast Hansenula polymorpha (2012), Appl. Microbiol. Biotechnol., 96, 697-709.
[Elleuche 2013] Elleuche, S.; Fodor, K.; Klippel, B.; von der Heyde, A.; Wilmanns, M.; Antranikian, G. Structural and biochemical characterisation of a NAD+-dependent alcohol dehydrogenase from Oenococcus oeni as a new model molecule for industrial biotechnology applications (2013), Appl. Microbiol. Biotechnol., 97, 8963-8975.
[Kawano 2011] Kawano, S.; Yano, M.; Hasegawa, J.; Yasohara, Y. Purification and characterization of an NADH-dependent alcohol dehydrogenase from Candida maris for the synthesis of optically active 1-(pyridyl)ethanol derivatives (2011), Biosci. Biotechnol. Biochem., 75, 1055-1060.
[Orywal 2011] Orywal, K.; Jelski, W.; Zdrodowski, M.; Szmitkowski, M. The activity of class I, II, III and IV alcohol dehydrogenase isoenzymes and aldehyde dehydrogenase in cervical cancer (2011), Clin. Biochem., 44, 1231-1234.
[Giersberg 2012] Giersberg, M.; Degelmann, A.; Bode, R.; Piontek, M.; Kunze, G. Production of a thermostable alcohol dehydrogenase from Rhodococcus ruber in three different yeast species using the Xplor2 transformation/expression platform (2012), J. Ind. Microbiol. Biotechnol., 39, 1385-1396.
[Friest 2010] Friest, J.A.; Maezato, Y.; Broussy, S.; Blum, P.; Berkowitz, D.B. Use of a robust dehydrogenase from an archael hyperthermophile in asymmetric catalysis-dynamic reductive kinetic resolution entry into (S)-profens (2010), J. Am. Chem. Soc., 132, 5930-5931.
[Hirakawa 2004] Hirakawa, H.; Kamiya, N.; Kawarabayashi, Y.; Nagamune, T. Properties of an alcohol dehydrogenase from the hyperthermophilic archaeon Aeropyrum pernix K1 (2004), J. Biosci. Bioeng., 97, 202-206.
[Wu 2013] Wu, X.; Zhang, C.; Orita, I.; Imanaka, T.; Fukui, T.; Xing, X.H. Thermostable alcohol dehydrogenase from Thermococcus kodakarensis KOD1 for enantioselective bioconversion of aromatic secondary alcohols (2013), Appl. Environ. Microbiol., 79, 2209-2217.
[Ying 2014] Ying, X.; Wang, Y.; Xiong, B.; Wu, T.; Xie, L.; Yu, M.; Wang, Z. Characterization of an allylic/benzyl alcohol dehydrogenase from Yokenella sp. strain WZY002, an organism potentially useful for the synthesis of alpha,beta-unsaturated alcohols from allylic aldehydes and ketones (2014), Appl. Environ. Microbiol., 80, 2399-2409.
[Liang 2014] Liang, J.J.; Zhang, M.L.; Ding, M.; Mai, Z.M.; Wu, S.X.; Du, Y.; Feng, J.X. Alcohol dehydrogenases from Kluyveromyces marxianus: heterologous expression in Escherichia coli and biochemical characterization (2014), BMC Biotechnol., 14, 45.
[Guagliardi 1996] Guagliardi, A.; Martino, M.; Iaccarino, I.; De Rosa, M.; Rossi, M.; Bartolucci, S. Purification and characterization of the alcohol dehydrogenase from a novel strain of Bacillus stearothermophilus growing at 70°C (1996), Int. J. Biochem. Cell Biol., 28, 239-246.
[Tsuji 2016a] Tsuji, K.; Yoon, K.S.; Ogo, S. Biochemical characterization of a bifunctional acetaldehyde-alcohol dehydrogenase purified from a facultative anaerobic bacterium Citrobacter sp. S-77 (2016), J. Biosci. Bioeng., 121, 253-258.
[Keller 2017] Keller, M.W.; Lipscomb, G.L.; Nguyen, D.M.; Crowley, A.T.; Schut, G.J.; Scott, I.; Kelly, R.M.; Adams, M.W. Ethanol production by the hyperthermophilic archaeon Pyrococcus furiosus by expression of bacterial bifunctional alcohol dehydrogenases (2017), Microb. Biotechnol., 10, 1535-1545.
[Cheng 2013] Cheng, F.; Hu, T.; An, Y.; Huang, J.; Xu, Y. Purification and enzymatic characterization of alcohol dehydrogenase from Arabidopsis thaliana (2013), Protein Expr. Purif., 90, 74-77.
[Wang 2017] Wang, H.; Xiao, D.; Zhou, C.; Wang, L.; Wu, L.; Lu, Y.; Xiang, Q.; Zhao, K.; Li, X.; Ma, M. YLL056C from Saccharomyces cerevisiae encodes a novel protein with aldehyde reductase activity (2017), Appl. Microbiol. Biotechnol., 101, 4507-4520.
[Tsuji 2016b] Tsuji, K.; Yoon, K.S.; Ogo, S. Biochemical characterization of a bifunctional acetaldehyde-alcohol dehydrogenase purified from a facultative anaerobic bacterium Citrobacter sp. S-77 (2016), J. Biosci. Bioeng., 121, 253-258 .
[Abdallah 2018] Abdallah, W.; Solanki, K.; Banta, S. Insertion of a calcium-responsive beta-roll domain into a thermostable alcohol dehydrogenase enables tunable control over cofactor selectivity (2018), ACS Catal., 8, 1602-1613 .
[Campbell 2010] Campbell, E.; Wheeldon, I.; Banta, S. Broadening the cofactor specificity of a thermostable alcohol dehydrogenase using rational protein design introduces novel kinetic transient behavior (2010), Biotechnol. Bioeng., 107, 763-774 .
[Zhu 2009] Zhu, D.; Hyatt, B.; Hua, L. Enzymatic hydrogen transfer reduction of alpha-chloro aromatic ketones catalyzed by a hyperthermophilic alcohol dehydrogenase (2009), J. Mol. Catal. B, 56, 272-276 .
[Solanki 2017] Solanki, K.; Abdallah, W.; Banta, S. Engineering the cofactor specificity of an alcohol dehydrogenase via single mutations or insertions distal to the 2'-phosphate group of NADP(H) (2017), Protein Eng. Des. Sel., 30, 373-380 .
[Zhu 2006] Zhu, D.; Malik, H.; Hua, L. Asymmetric ketone reduction by a hyperthermophilic alcohol dehydrogenase. The substrate specificity, enantioselectivity and tolerance of organic solvents (2006), Tetrahedron Asymmetry, 17, 3010-3014 .
[Aquino Neto 2011] Aquino Neto, S.; Forti, J.; Zucolotto, V.; Ciancaglini, P.; de Andrade, A. Development of nanostructured bioanodes containing dendrimers and dehydrogenases enzymes for application in ethanol biofuel cells (2011), Biosens. Bioelectron., 26, 2922-2926 .
[Enugala 2020] Enugala, T.; Morato, M.; Kamerlin, S.; Widersten, M. The role of substrate-coenzyme crosstalk in determining turnover rates in Rhodococcus ruber alcohol dehydrogenase (2020), ACS Catal., 10, 9115-9128 .
[Huang 2018] Huang, L.; Sayoga, G.; Hollmann, F.; Kara, S. Horse liver alcohol dehydrogenase-catalyzed oxidative lactamization of amino alcohols (2018), ACS Catal., 8, 8680-8684 .
[Kamenskikh 2018] Kamenskikh, K.; Vekshin, N. Reactions of NADH oxidation by tetrazolium and ubiquinone catalyzed by yeast alcohol dehydrogenase (2018), Appl. Biochem. Microbiol., 54, 316-319 .
[Shah 2018] Shah, S.; Agera, R.; Sharma, P.; Sunder, A.; Bajwa, H.; James, H.; Gaikaiwari, R.; Wangikar, P. Development of biotransformation process for asymmetric reduction with novel anti-Prelog NADH-dependent alcohol dehydrogenases (2018), Process Biochem., 70, 71-78 .
[Ashraf 2017b] Ashraf, R.; Rashid, N.; Basheer, S.; Aziz, I.; Akhtar, M. Glutathione-dependent formaldehyde dehydrogenase homolog from Bacillus subtilis strain R5 is a propanol-preferring alcohol dehydrogenase (2017), Biochemistry, 82, 13-23 .
[Ouyang 2021] Ouyang, Y.; Li, Q.; Kuang, X.; Wang, H.; Wu, J.; Ayepa, E.; Chen, H.; Abrha, G.; Zhang, Z.; Li, X.; Ma, M. YMR152W from Saccharomyces cerevisiae encoding a novel aldehyde reductase for detoxification of aldehydes derived from lignocellulosic biomass (2021), J. Biosci. Bioeng., 131, 39-46 .
[Liu 2009] Liu, X.; Dong, Y.; Zhang, J.; Zhang, A.; Wang, L.; Feng, L. Two novel metal-independent long-chain alkyl alcohol dehydrogenases from Geobacillus thermodenitrificans NG80-2 (2009), Microbiology, 155, 2078-2085 .